MNXR183163: reaction in the MetaNetX namespace

Reaction: Clorobiocin (MNXM11130) = Novclobiocin 104 (MNXM1371090) + Pyrrole-2-carboxyl-[pcp] (MNXM165096)
Not balanced or not checked.
Compounds:
- Clorobiocin (MNXM11130; keggC:C12032), C35H37ClN2O11, charge 0, SMILES CO[C@@H]1[C@@H](OC(=O)C2=CC=C(C)N2)[C@@H](O)[C@H](OC2=CC=C3C(O)=C(NC(=O)C4=CC(CC=C(C)C)=C(O)C=C4)C(=O)OC3=C2Cl)OC1(C)C
- Novclobiocin 104 (MNXM1371090; chebi:31921), C29H32ClNO10, charge 0, SMILES CO[C@@H]1[C@@H](O)[C@@H](O)[C@H](OC2=CC=C3C(O)=C(NC(=O)C4=CC(CC=C(C)C)=C(O)C=C4)C(=O)OC3=C2Cl)OC1(C)C
- Pyrrole-2-carboxyl-[pcp] (MNXM165096; chebi:32078), C5H4NOS*, charge 0, SMILES [*]SC(=O)C1=CC=CN1

The same reaction in each source database:
- ModelSEED rxn39768: Novclobiocin 104 + Pyrrole-2-carboxyl-[pcp] = Clorobiocin
